RHEA:33595: tetracosanoyl-CoA + (4R)-hydroxysphinganine = N-tetracosanoyl-(4R)-hydroxysphinganine + CoA + H(+)

Left side:
- tetracosanoyl-CoA [tetracosanoyl-CoA(4−)]: CHEBI:65052; formula C45H78N7O17P3S, charge -4; SMILES CCCCCCCCCCCCCCCCCCCCCCCC(=O)SCCNC(=O)CCNC(=O)[C@H](O)C(C)(C)COP(=O)([O-])OP(=O)([O-])OC[C@H]1O[C@@H](n2cnc3c(N)ncnc32)[C@H](O)[C@@H]1OP(=O)([O-])[O-]
- (4R)-hydroxysphinganine [phytosphingosine(1+)]: CHEBI:64124; formula C18H40NO3, charge 1; SMILES CCCCCCCCCCCCCC[C@@H](O)[C@@H](O)[C@@H]([NH3+])CO
Right side:
- N-tetracosanoyl-(4R)-hydroxysphinganine [N-tetracosanoylphytosphingosine]: CHEBI:52979; formula C42H85NO4, charge 0; SMILES CCCCCCCCCCCCCCCCCCCCCCCC(=O)N[C@@H](CO)[C@H](O)[C@H](O)CCCCCCCCCCCCCC
- CoA [coenzyme A(4−)]: CHEBI:57287; formula C21H32N7O16P3S, charge -4; SMILES CC(C)(COP(=O)([O-])OP(=O)([O-])OC[C@H]1O[C@@H](n2cnc3c(N)ncnc32)[C@H](O)[C@@H]1OP(=O)([O-])[O-])[C@@H](O)C(=O)NCCC(=O)NCCS
- H(+) [hydron]: CHEBI:15378; formula H, charge 1; SMILES [H+]
Reaction SMILES (left to right): CCCCCCCCCCCCCCCCCCCCCCCC(=O)SCCNC(=O)CCNC(=O)[C@H](O)C(C)(C)COP(=O)([O-])OP(=O)([O-])OC[C@H]1O[C@@H](N2C=NC3=C2N=CN=C3N)[C@H](O)[C@@H]1OP(=O)([O-])[O-].CCCCCCCCCCCCCC[C@@H](O)[C@@H](O)[C@@H]([NH3+])CO>>CCCCCCCCCCCCCCCCCCCCCCCC(=O)N[C@@H](CO)[C@H](O)[C@H](O)CCCCCCCCCCCCCC.CC(C)(COP(=O)([O-])OP(=O)([O-])OC[C@H]1O[C@@H](N2C=NC3=C2N=CN=C3N)[C@H](O)[C@@H]1OP(=O)([O-])[O-])[C@@H](O)C(=O)NCCC(=O)NCCS.[H+]
Status: approved, chemically balanced.
Specific form of: (4R)-hydroxysphinganine + a fatty acyl-CoA = an N-acyl-(4R)-4-hydroxysphinganine + CoA + H(+) (RHEA:35651); a sphingoid base + tetracosanoyl-CoA = an N-tetracosanoyl-sphingoid base + CoA + H(+) (RHEA:65632)

Enzymes curated in Swiss-Prot (2 proteins, 1 organisms):
- Arabidopsis thaliana (Mouse-ear cress): LOH3, Ceramide synthase 1 LOH3 (Q6NQI8; physiological direction left-to-right; experimental; PMID:21666002, PMID:21883234, PMID:26635357); LOH1, Ceramide synthase LOH1 (Q9LDF2; physiological direction left-to-right; experimental; PMID:21666002, PMID:21883234, PMID:26635357)

Literature: PMID:11387200, PMID:26635357
